A compound

[Properties]
* Formula: C17H17N3O2
* Exact mass: 295.1321
* Mol weight: 295.34

[Pathways]
* Benzodiazepine family (map07117)

The compound described above: GYKI 52895
KEGG compound C15094
Also called: 4-(8,9-Dihydro-8-methyl-7H-1,3-dioxolo[4,5-h][2,3]benzodiazepin-5-yl)benzenamine

[Cross-references]
* CAS: 869360-93-0 114460-08-1
* PubChem: 17396091
* NIKKAJI: J662.271B
